Transport systems of one family in the Transporter Classification Database (Ribosomally synthesized protein/peptide toxins/agonists that target channels and carriers).

Processed protoxin-1 (ProTx1; ProTx-I) of 35 aas. Inhibits voltage-gated calcium channels Cav3.1/CACNA1G, voltage-gated potassium channels Kv2.1/KCNB1 and all sodium channels tested (Nav1.2/SCN2A, Nav1.5/SCN5A, Nav1.7/SCN9A, and Nav1.8/SCN10A). Shifts the voltage-dependence of channel activation to more positive potentials. Most potent against Nav1.8/SCN10A (Middleton et al. 2002; Priest et al. 2007). A hydrophobic patch on the ProTx-II surface anchors it at the cell surface in a position that optimizes interaction of the peptide with the binding site on the voltage sensor domain. Binding of ProTx-II to the lipid membrane is directly linked to its potency as a hNaV1.7 channel inhibitor (Henriques et al. 2016).
  Example: ProTx1 of Thrixopelma pruriens (P83480) [Tarantulas]
  Protein: P83480 - Beta/omega-theraphotoxin-Tp1a - Thrixopelma pruriens (Peruvian green velvet tarantula) - Secreted
  Structures: 2M9L
  PMIDs: 12475222, 17087985

Protoxin-2 (ProTx2; ProTx-II)TarantulasProTx2 of Thrixopelma pruriens (P83476)
  Protein: P83476 - Beta/omega-theraphotoxin-Tp2a - Thrixopelma pruriens (Peruvian green velvet tarantula) - Secreted
  Structures: 2N9T, 5O0U, 5TCZ, 6MK4, 6N4I, 6N4Q, 6N4R
  PMIDs: 12475222, 15632158, 17339321, 17087985, 18156314, 18728100, 18657562

κ-Sparatoxin-Hv1b or heteropodatoxin 2 of 30 aas; It is an inhibitor of voltage-gated potassium channels of the Kv4/KCND family (Ramracheya et al. 2010). Inhibition of Kv4.3/KCND3 and Kv4.2/KCND2 is strongly voltage-dependent, while inhibition of Kv4.1/KCND1 shows less voltage-dependence. Its binding site may be near the potassium channel voltage sensor. This toxin also blocks calcium channels.
  Example: heteropda toxin 2 of Heteropoda venatoria (Brown huntsman spider) (Aranea venatoria) [Animals (spiders)]
  Protein: P58426 - Kappa-sparatoxin-Hv1b - Heteropoda venatoria (Brown huntsman spider) (Aranea venatoria) - Secreted
  Structures: 1EMX

Vanillotoxin-1 (VaTx1) of Trinidad chevron tarantula (35 aas) (activates TRPV1 causing pain) (Cramer and McIntyre, 2008)SpidersVaTx1 of Psalmopoeus cambridgei (P0C244)
  Protein: P0C244 - Tau/kappa-theraphotoxin-Pc1a - Psalmopoeus cambridgei (Trinidad chevron tarantula) - Secreted
  PMIDs: 17093448

Vanillotoxin-3 (VaTx3) (34 aas; 50% identical to VATx1) (activates TRPV1 causing pain) (Cramer and McIntyre, 2008)SpidersVaTx3 of Psalmopoeus cambridgei (P0C246)
  Protein: P0C246 - Tau-theraphotoxin-Pc1c - Psalmopoeus cambridgei (Trinidad chevron tarantula) - Secreted
  PMIDs: 17093448

Heteroscodratoxin-1 (HMTx1) of the tarantula (35 aas) (blocks the voltage-gated K+ channels: Kv2.1 (KCNB1), Kv2.2 (KCNB2), Kv4.1 (KCND1), Kv4.2 (KCND2) and Kv4.3 (KCND3) causing convulsions and death in mice (Escoubas et al, 2002))SpidersHMTx1 of Heteroscodra maculata (P60992)
  Protein: P60992 - Delta-theraphotoxin-Hm1a - Heteroscodra maculata (Togo starburst tarantula) (Togo starburst baboon spider) - Secreted
  Structures: 2N6O
  PMIDs: 12065754

Huwentoxin-5 (HwTx5) precursor (86 aas) (insecticidal neurotoxin, Knottin-type; Diao et al., 2003; Zhang et al., 2003)SpidersHwTx5 of Ornithoctonus huwena (P61104)
  Protein: P61104 - Omega-theraphotoxin-Hs2a - Cyriopagopus schmidti (Chinese bird spider) (Haplopelma schmidti) - 1 TMS - Secreted
  PMIDs: 14757201, 12893056, 18234186

Jingzhaotoxin-11 (JzTx11) precursor (86 aas) (Inhibits K+ and Na+ channels (e.g., Kv2.1, Kv4.1, Kv4.2, and Kv1.5)(Structure known: Liao et al., 2006))SpidersJzTx11 of Chilobrachys jingzhao (P0C247)
  Protein: P0C247 - Kappa-theraphotoxin-Cg1a 1 - Chilobrachys guangxiensis (Chinese earth tiger tarantula) (Chilobrachys jingzhao) - 1 TMS - Secreted
  Structures: 2A2V
  PMIDs: 17176080

Hantotoxin-1 (HATx1) (35 aas) (Inhibits K+ and Ca2+ channels, e.g., Kv2.1, Kv4.2 and Cav2.1); (Structure known: Takahashi et al., 2000)SpidersHanatoxin-1 of Grammostola rosea (tarantula) (P56852)
  Protein: P56852 - Kappa-theraphotoxin-Gr1a - Grammostola rosea (Chilean rose tarantula) (Grammostola spatulata) - Secreted
  Structures: 1D1H
  PMIDs: 7576642, 9136774, 9136775, 9671721, 16094370, 17101164, 10731427

ω-grammotoxin, SIA. Blocks P/Q type voltage-dependent calcium channels, Cav2.1 (Ono et al., 2011). ω-Grammotoxin-SIA (GrTX-SIA) was originally isolated from the venom of the Chilean rose tarantula and shown to function as a gating modifier of voltage-gated Ca2+ (CaV) channels. It also inhibits voltage-gated K+ (KV) channel currents via a similar mechanism that involved binding to a conserved S3-S4 region in the voltage-sensing domains (VSDs). Since voltage-gated Na+ (NaV) channels contain homologous structural motifs, It might also inhibit members of this ion channel family as well. Collaço et al. 2024 showed that GrTX-SIA can impede the gating process of multiple NaV channel subtypes with NaV1.6 being the most susceptible target. Molecular docking of GrTX-SIA onto NaV1.6, supported by a p.E1607K mutation, revealed the voltage sensor in domain IV (VSDIV) as a primary site of action. The biphasic manner in which current inhibition appeared to occur suggested a second, possibly lower-sensitivity binding locus, which was identified as VSDII by using KV2.1/NaV1.6 chimeric voltage-sensor constructs. Subsequently, the NaV1.6p.E782K/p.E838K (VSDII), NaV1.6p.E1607K (VSDIV), and particularly the combined VSDII/VSDIV mutant lost virtually all susceptibility to GrTX-SIA. Together with existing literature, these results suggest that GrTX-SIA recognizes modules in NaV channel VSDs that are conserved among ion channel families, thereby allowing it to act as a comprehensive ion channel gating modifier peptide (Collaço et al. 2024).
  Example: SIA of Grammostola rosea (P60590) [Tarantula]
  Protein: P60590 - Omega-theraphotoxin-Gr1a - Grammostola rosea (Chilean rose tarantula) (Grammostola spatulata) - Secreted
  Structures: 1KOZ
  PMIDs: 8394998, 8848236, 9415720, 9671721, 12162963

K+ channel blocker, a gating modifier toxin that inhibits by binding to the voltage sensor domain (VSD) of various VIC superfamily members, VSTx1 of 62 aas and 1 TMS (Ozawa et al. 2015). Many spider-venom peptides function as gating modifiers by binding to the VSDs of voltage-gated channels and trapping them in a closed or open state (Lau et al. 2016). The toxin interacts with residues in an aqueous cleft formed between the extracellular S1-S2 and S3-S4 loops of the VSD whilst maintaining lipid interactions in the gaps formed between the S1-S4 and S2-S3 helices. The resulting network of interactions increases the energetic barrier to the conformational changes required for channel gating, and this is the mechanism by which gating modifier toxins inhibit voltage-gated ion channels (Lau et al. 2016).
  Example: VSTx1 of Grammostola rosea (Chilean rose tarantula) (Grammostola spatulata)
  Protein: M5AY63 - Kappa-theraphotoxin-Gr3a - Grammostola rosea (Chilean rose tarantula) (Grammostola spatulata) - 1 TMS - Secreted

This is The Na+/K+/Ca2+ Channel Targeting Tarantula Huwentoxin (THT) Family (TC 8.B.5).